Genome-wide identification and transcriptional profiling analysis of PIN/PILS auxin transporter gene families in Panax ginseng
Genome-wide identification and transcriptional profiling analysis of PIN/PILS auxin transporter gene families in Panax ginseng. Shuiming Xiao, et al. Chin Herb Med. 2022 Jan;14(1):48-57. PMC9476816, F7

Speculated possible regulatory pathway of ginsenosides biosynthesis by PIN/PILS auxin transporters. Auxin transporter PIN/PILS family proteins, mainly locating on plasma membrane and endoplasmic reticulum membrane, maintain the distribution and homeostasis of auxin. PP2A, a heterotrimeric enzyme that binds the N-terminal region of HMGR, is involved in auxin, abscisic acid and ethylene signaling and emerges as a positive and negative multilevel regulator of plant HMGR. Meanwhile, PRL1 functions as a regulator of stress, and hormone response. From the above, it is assumed that phytohormone and stress response contribute to regulate the HMGR activity and subsequent ginsenoside production.
